STAB1 (Homo sapiens): relations recorded in Comparative Toxicogenomics Database
Pathway Commons computed the links between genes from records about chemicals. Many just mean that two genes share a chemical or a treatment in the cited papers.

STAB1 has its expression controlled by LINC01629 [PMID 33656867].
STAB1 is affected by Aflatoxin B2 alpha [PMID 30157460]; Arsenic Trioxide [PMID 15761015]; Selenium [PMID 19244175]; Vitamin E [PMID 19244175]; aflatoxin B1 [PMID 30157460]; all-trans-retinoic acid [PMID 15894607, 33167477]; aristolochic acid A [PMID 33212167]; benzo[a]pyrene [PMID 27901495, 30157460]; benzo[e]pyrene [PMID 30157460]; calcitriol [PMID 26485663]; cobalt dichloride [PMID 19320972]; doxorubicin [PMID 29803840]; hydrogen peroxide [PMID 15761015]; methapyrilene [PMID 30157460]; methotrexate [PMID 24449571]; paracetamol [PMID 22230336]; perfluorohexanesulfonic acid [PMID 25812627]; perfluorononanoic acid [PMID 25812627]; perfluorooctane-1-sulfonic acid [PMID 25812627, 37528559]; perfluorooctanoic acid [PMID 25812627]; sodium dichromate [PMID 17685462]; tamoxifen [PMID 15849065].